Network: IGF-IGF1R-RAS-ERK signaling pathway
KEGG network element N00233, Homo sapiens
Type: Reference

Definition
IGF -> IGF1R -> GRB2 -> SOS -> RAS -> RAF -> MEK -> ERK

Steps
1. IGF (IGF1, IGF2) activates IGF1R.
2. IGF1R activates GRB2.
3. GRB2 activates SOS (SOS1, SOS2).
4. SOS activates RAS (HRAS, KRAS, NRAS).
5. RAS activates RAF (ARAF, BRAF, RAF1).
6. RAF activates MEK (MAP2K1, MAP2K2).
7. MEK activates ERK (MAPK1, MAPK3).

Genes
* IGF1; insulin like growth factor 1 (GeneID 3479)
* IGF2; insulin like growth factor 2 (GeneID 3481)
* IGF1R; insulin like growth factor 1 receptor (GeneID 3480)
* GRB2; growth factor receptor bound protein 2 (GeneID 2885)
* SOS1; SOS Ras/Rac guanine nucleotide exchange factor 1 (GeneID 6654)
* SOS2; SOS Ras/Rho guanine nucleotide exchange factor 2 (GeneID 6655)
* HRAS; HRas proto-oncogene, GTPase (GeneID 3265)
* KRAS; KRAS proto-oncogene, GTPase (GeneID 3845)
* NRAS; NRAS proto-oncogene, GTPase (GeneID 4893)
* ARAF; A-Raf proto-oncogene, serine/threonine kinase (GeneID 369)
* BRAF; B-Raf proto-oncogene, serine/threonine kinase (GeneID 673)
* RAF1; Raf-1 proto-oncogene, serine/threonine kinase (GeneID 5894)
* MAP2K1; mitogen-activated protein kinase kinase 1 (GeneID 5604)
* MAP2K2; mitogen-activated protein kinase kinase 2 (GeneID 5605)
* MAPK1; mitogen-activated protein kinase 1 (GeneID 5594)
* MAPK3; mitogen-activated protein kinase 3 (GeneID 5595)

Network maps
* GHRH-GH-IGF signaling (nt06324)
* Hepatocellular carcinoma (nt06263)
* ERK signaling (cancer) (nt06210)

Pathways
* MAPK signaling pathway (hsa04010)

References
* Aaltonen KE et al. Association between insulin-like growth factor-1 receptor (IGF1R) negativity and poor prognosis in a cohort of women with primary breast cancer. BMC Cancer 14:794 (2014) doi:10.1186/1471-2407-14-794
* Iams WT and Lovly CM. Molecular Pathways: Clinical Applications and Future Direction of Insulin-like Growth Factor-1 Receptor Pathway Blockade. Clin Cancer Res 21:4270-7 (2015) doi:10.1158/1078-0432.CCR-14-2518
